csf1ra (ZFIN:ZDB-GENE-001205-1)
GO-CAM causal activity model. Organism: Danio rerio.

Annotated activities:
- csf1ra acts causally upstream of or within microglia differentiation [PMID 22493295]
- csf1ra acts causally upstream of or within macrophage chemotaxis [PMID 11784010]
- csf1ra acts causally upstream of or within xanthophore differentiation [PMID 9007256]
- csf1ra acts causally upstream of or within pigmentation [PMID 9007256]
- csf1ra acts causally upstream of or within melanocyte migration [PMID 24173565]
- csf1ra acts causally upstream of or within regulation of odontogenesis [PMID 31932352]
- csf1ra acts causally upstream of or within osteoclast development [PMID 21963458]
- csf1ra acts causally upstream of or within regulation of developmental pigmentation [PMID 31932352]
- csf1ra acts causally upstream of or within melanocyte differentiation [PMID 24173565]
- csf1ra acts causally upstream of or within immune response in brain or nervous system [PMID 28844797]
- csf1ra acts causally upstream of or within developmental pigmentation [PMID 19956727]
- csf1ra acts causally upstream of or within regulation of osteoclast development [PMID 31932352]
- csf1ra acts causally upstream of or within positive regulation of neural retina development [PMID 22497888]
- csf1ra acts causally upstream of or within positive regulation of macrophage chemotaxis [PMID 22497888]